MNXR207260: reaction in the MetaNetX namespace

Reaction: hydrogencarbonate (MNXM1094693) [side 1] + S-Glutathionyl-Ethacrynic-Acid (MNXM1372797) [side 1] + leukotriene D4 (MNXM162546) [side 2] = hydrogencarbonate (MNXM1094693) [side 2] + S-Glutathionyl-Ethacrynic-Acid (MNXM1372797) [side 2] + leukotriene D4 (MNXM162546) [side 1]
Mass and charge balanced. Transport between compartments.

The same reaction in each source database:
- VMH r2235: Bicarbonate [cytosol] + Leukotriene D4 [extracellular] + S-Glutathionyl-Ethacrynic-Acid [cytosol] => Bicarbonate [extracellular] + Leukotriene D4 [cytosol] + S-Glutathionyl-Ethacrynic-Acid [extracellular]
